Farnesylcysteine (cpd20939) in ModelSEED biochemistry

formula C18H31NO2S, charge 0, mass 325.0; SMILES CC(C)=CCC/C(C)=C/CC/C(C)=C/CSC[C@H]([NH3+])C(=O)[O-]; InChIKey SYSLNQMKLROGCL-BCYUYYMPSA-N

Synonyms: (2R)-2-azaniumyl-3-{[(2E,6E)-3,7,11-trimethyldodeca-2,6,10-trien-1-yl]sulfanyl}propanoate; 2-trans-6- trans-farnesylcysteine; S-(2E,6E)-farnesyl-L-cysteine; S-trans, trans-farnesylcysteine; S-all-trans-farnesyl cysteine; S-all-trans-farnesylcysteine; S-farnesylcysteine; L-Cysteine, S-(3,7,11-trimethyl-2,6,10-dodecatrienyl)-, (E,E)-

KEGG C19691; MetaCyc CPD-12581; ChEBI 62141

Formed in:
- Protein C-terminal S-farnesyl-L-cysteine methyl ester <=> Farnesylcysteine (rxn16688)
Consumed in:
- H2O + O2 + Farnesylcysteine => H2O2 + L-Cysteine + 2-trans,6-trans-Farnesal (rxn16406, EC 1.8.3.5, 1.8.3.6)